Pathway figure: Pyroptosis in inflammation-related respiratory disease
Paper: Pyroptosis in inflammation-related respiratory disease. Yuanyu Feng, et al. J Physiol Biochem. 2022;78(4):721-737. PMC9684248, F7
Possible Homo sapiens genes, matched automatically to the figure's text: GLI1, CTD, GSDMC, GSDMD, IL6, STAT3, GSDME
Possible Mus musculus genes, matched automatically to the figure's text: Gli1, Gsdmc, Gsdmd, Il6, Stat3, Gsdme

Caption: Pyroptosis in PH. The abnormal proliferation of PASMCs leads to pulmonary vascular remodeling. PD-L1 triggers pyroptosis of PASMCs, which contributes to hypoxia-induced PH. Though PD-L1 induces GSDMC-dependent pyroptosis, the specific mechanism of PD-L1-induced pyroptosis in PASMCs is unclear. Additionally, GLI1 induces pyroptosis of PASMCs under hypoxic conditions by increasing the level of ASC, which results in vascular remodeling. Meanwhile, increased IL-1β or IL-18 mediated by caspase-1 upregulates IL-6 to activate STAT3, which contributes to the abnormal proliferation of PASMCs. In addition, TNF-α is a classic pro-PH factor and causes PAECs dysfunction, which is an important cause of PH. It activates the caspase-4/11/GSDMD pathway to induce pyroptosis of PAECs. Meanwhile, caspase-4 also enhances pyroptosis in PAECs by activating the caspase-3/GSDME pathway. Consequently, pyroptosis of PAECs promotes pulmonary vascular resistance. Note: PH, pulmonary hypertension; PASMCs, pulmonary arterial smooth muscle cells; PD-L1, programmed death-ligand 1; GLI1, glioma-associated oncogene homolog 1; ASC, apoptosis-associated speck-like protein containing a caspase-activation and recruitment domain; STAT3, signal transducer and activator of transcription 3; TNF-α, tumor necrosis factor-alpha; PAECs, pulmonary arterial endothelial cells
